glutaryl-CoA degradation

Organism: Homo sapiens
Source: HumanCyc 17.1

Identifier: PWY-5177
Pathway class: Carboxylic Acid Degradation
Evidence: computational, experimental
References: PMID 8436125

Summary:
Glutaryl-CoA is a common intermediate in the degradation of many different compounds, such as benzoate and benzoyl-CoA, L-lysine, L-tryptophan and many more. In this pathway glutaryl-CoA is degraded by β-oxidation to 2 molecules of acetyl-CoA and one molecule of CO2. This pathway can operate under both anaerobic [PMID 8436125] and aerobic conditions [PMID 11705404], although the enzymes catalyzing it may be specialized for either aerobic or anaerobic operation.

Reaction steps:
1. glutaryl-CoA + an oxidized electron-transfer flavoprotein <=> a reduced electron-transfer flavoprotein + (E)-glutaconyl-CoA (EC 1.3.8.-; GLUTARYL-COA-DEHYDROG-RXN)
   enzyme: Glutaryl-CoA dehydrogenase, mitochondrial, encoded by GCDH; located in mitochondrion
2. H+ + (E)-glutaconyl-CoA => crotonyl-CoA + CO2 (EC 4.1.1.70; GLUTACONYL-COA-DECARBOXYLASE-RXN)
   enzyme: Glutaryl-CoA dehydrogenase, mitochondrial, encoded by GCDH; located in mitochondrion
3. crotonyl-CoA + H2O <=> (S)-3-hydroxybutanoyl-CoA (EC 4.2.1.-; RXN-11667)
   no enzyme is linked to this step in the database
4. (S)-3-hydroxybutanoyl-CoA + NAD+ <=> acetoacetyl-CoA + H+ + NADH (EC 1.1.1.35; RXN-11662)
   no enzyme is linked to this step in the database
5. acetoacetyl-CoA + coenzyme A <=> 2 acetyl-CoA (EC 2.3.1.9; ACETYL-COA-ACETYLTRANSFER-RXN)
   enzyme: trifunctional enzyme beta subunit, mitochondrial precursor, encoded by HADHB; located in mitochondrion
   enzyme: acetyl-CoA acetyltransferase, encoded by ACAT1; activated by K+ (allosteric), Na+ (allosteric); evidence: experimental, PMID 17371050. Note: General Background Thiolases are ubiquitous and important enzymes. They function in both degradative and synthetic pathways. The degradative thiolases have a broad chain length specificity and are also termed 3-ketoacyl-CoA thiolases (EC 2.3.1.16), while the synthetic thiolases (EC 2.3.1.9), which can use only short chain fatty acyl-CoA molecules (maximally up to C4), are also known as acetoacetyl-CoA thiolases [PMID 17371050]. Some thiolases are dimers, but most thiolases are tetramers [PMID 16356722]. Mammalian tissues have at least four types of thiolases, which are found in different intracellular locations. cytosolic acetyl-CoA acetyltransferase catalyzes the formation of acetoacetyl-CoA, which is required for cholesterol biosynthesis (see mevalonate pathway I) [PMID 4156910]. Two types of mitochondrial thiolases have been identified: One is a broad-specificity mitochondrial 3-ketoacyl-CoA thiolase (EC 2.3.1.16) which is active towards short-, medium and long-chain fatty acyl-CoA, and catalyzes the last step of fatty acids β-oxidation (see fatty acid β-oxidation I). The other is a mitochondrial acetyl-CoA acetyltransferase, which seems to function in both ketone body and isoleucine metabolism [PMID 8487503]. The fourth enzyme is a peroxisomal 3-ketoacyl-CoA thiolase. Peroxisomes have their own discrete β-oxidation system [PMID 8993538, 627552]. About This Enyme The HS01167 gene encodes a mitochondrially localized tetrameric enzyme that catalyzes the reversible formation of acetoacetyl-CoA from two molecules of acetyl-CoA [PMID 1684944, 1351831]. The gene spans approximately 27 kb and contains 12 exons interrupted by 11 introns. The mitochondrial acetoacetyl-CoA thiolase is specific for acetoacetyl-CoA and 2-methylacetoacetyl-CoA [PMID 8487503], and has a broad tissue distribution [PMID 5725512]. The mitochondrial acetyl-CoA acetyltransferase is important in the pathways for the synthesis and degradation of ketone bodies as well as for the degradation of 2-methylacetoacetyl-CoA, which is degraded with a similar catalytic efficiency as acetoacetyl-CoA [PMID 17371050]. The enzyme is activated about 3-fold by K+ ions, which bind near the CoA binding site and the catalytic site. Another binding site binds Na+ ions [PMID 17371050]. Defects in the HS01167 gene are associated with the alpha-methylacetoaceticaciduria disorder, an inborn error of isoleucine catabolism characterized by urinary excretion of 2-methyl-3-hydroxybutyric acid, 2-methylacetoacetic acid, tiglylglycine, and butanone [PMID 1979337, 1715688].
   enzyme: acetyl-CoA acetyltransferase, encoded by ACAT2; evidence: experimental, PMID 15733928. Note: General Background Thiolases are ubiquitous and important enzymes. They function in both degradative and synthetic pathways. The degradative thiolases have a broad chain length specificity and are also termed 3-ketoacyl-CoA thiolases (EC 2.3.1.16), while the synthetic thiolases (EC 2.3.1.9), which can use only short chain fatty acyl-CoA molecules (maximally up to C4), are also known as acetoacetyl-CoA thiolases [PMID 17371050]. Some thiolases are dimers, but most thiolases are tetramers [PMID 16356722]. Mammalian tissues have at least four types of thiolases, which are found in different intracellular locations. cytosolic acetyl-CoA acetyltransferase catalyzes the formation of acetoacetyl-CoA, which is required for cholesterol biosynthesis (see mevalonate pathway I) [PMID 4156910]. Two types of mitochondrial thiolases have been identified: One is a broad-specificity mitochondrial 3-ketoacyl-CoA thiolase (EC 2.3.1.16) which is active towards short-, medium and long-chain fatty acyl-CoA, and catalyzes the last step of fatty acids β-oxidation (see fatty acid β-oxidation I). The other is a mitochondrial acetyl-CoA acetyltransferase, which seems to function in both ketone body and isoleucine metabolism [PMID 8487503]. The fourth enzyme is a peroxisomal 3-ketoacyl-CoA thiolase. Peroxisomes have their own discrete β-oxidation system [PMID 8993538, 627552]. About This Enyme cytosolic acetyl-CoA acetyltransferase is an enzyme involved in lipid metabolism. The HS04399 gene has been identified by sequencing a cDNA from liver [PMID 7911016] and localized to chromosome 6 [PMID 8812443]. A recombinant protein has been purified to homogeneity, and a high resolution crystal strucure was obtained [PMID 15733928]. The enzyme is a homotetramer of exact 222 symmetry. Reported patients with HS04399 deficiency have shown severe mental retardation and hypotonus [PMID 6150136]. The ACAT2 gene shows complementary overlapping with the 3-prime region of the TCP1 gene in both mouse and human. These genes are encoded on opposite strands of DNA, as well as in opposite transcriptional orientation [PMID 2475872].

Genes (8): GCDH, HADHB, ACAT1, ACAT2, ECHS1, HADH, HADHA, HSD17B10
